Reaction: (3S)-hydroxyoctadecanoyl-CoA (MNXM1103315) + (R)-carnitine (MNXM1105737) = 3-hydroxyoctadecanoylcarnitine (MNXM150922) + CoA (MNXM727276)
Mass and charge balanced.
Compounds:
- (3S)-hydroxyoctadecanoyl-CoA (MNXM1103315; chebi:87561), C39H66N7O18P3S, charge -4, SMILES CCCCCCCCCCCCCCC[C@H](O)CC(=O)SCCNC(=O)CCNC(=O)[C@H](O)C(C)(C)COP(=O)([O-])OP(=O)([O-])OC[C@H]1O[C@@H](N2C=NC3=C2N=CN=C3N)[C@H](O)[C@@H]1OP(=O)([O-])[O-]
- (R)-carnitine (MNXM1105737; chebi:16347), C7H15NO3, charge 0, SMILES C[N+](C)(C)C[C@H](O)CC(=O)[O-]
- 3-hydroxyoctadecanoylcarnitine (MNXM150922; chebi:73077), C25H49NO5, charge 0, SMILES CCCCCCCCCCCCCCCC(O)CC(=O)OC(CC(=O)[O-])C[N+](C)(C)C
- CoA (MNXM727276; chebi:57287), C21H32N7O16P3S, charge -4, SMILES CC(C)(COP(=O)([O-])OP(=O)([O-])OC[C@H]1O[C@@H](N2C=NC3=C2N=CN=C3N)[C@H](O)[C@@H]1OP(=O)([O-])[O-])[C@@H](O)C(=O)NCCC(=O)NCCS

The same reaction in each source database:
- BiGG: Coenzyme A + 3-Hydroxyoctadecanoyl Carnitine = (S)-3-Hydroxyoctadecanoyl-CoA + L-Carnitine

Names: Production of 3-Hydroxyoctadecanoylcarnitine

Source identifiers: BiGG C18OHc
MetaNetX MNXR155007
